# UTX-MLL2/3 complex

Organism: Homo sapiens
Source: CORUM
Cell line: HEK293 cells
Purification: anti tag coimmunoprecipitation
Reference: PMID 17761849

Methylation of histone H3 lysine 27 (H3K27) is a post-translational modification highly correlated with genomic silencing. UTX, a member of JmjC-family proteins, is a di- and trimethyl H3K27 demethylase. Results uncover a concerted mechanism for transcriptional activation in which cycles of H3K4 methylation by MLL2/3 are linked with demethylation of H3K27 through UTX.

Subunits (12):
- NCOA6 (nuclear receptor coactivator 6): Nuclear receptor coactivator 6
- WDR5 (WD repeat domain 5): WD repeat-containing protein 5
- ZNF281 (zinc finger protein 281): Zinc finger protein 281
- PAXIP1 (PAX interacting protein 1): PAX-interacting protein 1
- KMT2D (lysine methyltransferase 2D): Histone-lysine N-methyltransferase 2D
- RBBP5 (RB binding protein 5, histone lysine methyltransferase complex subunit): Retinoblastoma-binding protein 5
- KDM6A (lysine demethylase 6A): Lysine-specific demethylase 6A
- PROSER1 (proline and serine rich 1): Proline and serine-rich protein 1
- KMT2C (lysine methyltransferase 2C): Histone-lysine N-methyltransferase 2C
- ASH2L (ASH2 like, histone lysine methyltransferase complex subunit): Set1/Ash2 histone methyltransferase complex subunit ASH2
- N4BP2 (NEDD4 binding protein 2): NEDD4-binding protein 2
- PPP6R3 (protein phosphatase 6 regulatory subunit 3): Serine/threonine-protein phosphatase 6 regulatory subunit 3

Functions: nucleus; protein methylation; protein hydroxylation; protein modification process; positive regulation of DNA-templated transcription
